Pathway: L-tryptophan biosynthesis
Organism: Legionella pneumophila (strain Corby)

Class: Amino-acid biosynthesis

Sub-pathway: L-tryptophan from chorismate
Step 2 of 5: Anthranilate phosphoribosyltransferase, gene trpD (LPC_2461), UniProt A5IG81, EC 2.4.2.18
  N-(5-phospho-beta-D-ribosyl)anthranilate + diphosphate = 5-phospho-alpha-D-ribose 1-diphosphate + anthranilate [RHEA:11768]
  Cofactors: Mg(2+)
  Function: Catalyzes the transfer of the phosphoribosyl group of 5-phosphorylribose-1-pyrophosphate (PRPP) to anthranilate to yield N-(5'-phosphoribosyl)-anthranilate (PRA).
  Evidence for the pathway: by sequence model
Step 3 of 5: N-(5'-phosphoribosyl)anthranilate isomerase, gene trpF (LPC_0728), UniProt A5IBF6, EC 5.3.1.24
  N-(5-phospho-beta-D-ribosyl)anthranilate = 1-(2-carboxyphenylamino)-1-deoxy-D-ribulose 5-phosphate [RHEA:21540]
  Evidence for the pathway: by sequence model
Step 4 of 5: Indole-3-glycerol phosphate synthase, gene trpC (LPC_2462), UniProt A5IG82, EC 4.1.1.48
  1-(2-carboxyphenylamino)-1-deoxy-D-ribulose 5-phosphate + H(+) = (1S,2R)-1-C-(indol-3-yl)glycerol 3-phosphate + CO2 + H2O [RHEA:23476]
  Evidence for the pathway: by sequence model
Step 5 of 5: Tryptophan synthase alpha chain, gene trpA (LPC_0730), UniProt A5IBF8, EC 4.2.1.20
  (1S,2R)-1-C-(indol-3-yl)glycerol 3-phosphate + L-serine = D-glyceraldehyde 3-phosphate + L-tryptophan + H2O [RHEA:10532]
  Function: The alpha subunit is responsible for the aldol cleavage of indoleglycerol phosphate to indole and glyceraldehyde 3-phosphate.
  Evidence for the pathway: by sequence model
Step 5 of 5: Tryptophan synthase beta chain, gene trpB (LPC_0729), UniProt A5IBF7, EC 4.2.1.20
  (1S,2R)-1-C-(indol-3-yl)glycerol 3-phosphate + L-serine = D-glyceraldehyde 3-phosphate + L-tryptophan + H2O [RHEA:10532]
  Cofactors: pyridoxal 5'-phosphate
  Evidence for the pathway: by sequence model
